Tetrachlorodibenzodioxin (part 1 of 41)
Mus musculus, Comparative Toxicogenomics Database, MeSH D013749

Tetrachlorodibenzodioxin affects the expression of mRNA:
- A3galt2, Aaas, Aak1, Aamp, Aars1, Aars2, Aasdh, Aatf, AB124611, Abca1, Abca3, Abca6, Abca7, Abca8a, Abca8b, Abcb10, Abcb1b, Abcb6, Abcb8, Abcc10, Abcc12, Abcc2, Abcc5, Abcd1, Abcd2, Abcd3, Abcd4, Abce1, Abcf1, Abcf2, Abcf3, Abcg2, Abcg4, Abcg5, Abhd1, Abhd10, Abhd11, Abhd12, Abhd14a, Abhd16a, Abhd17a, Abhd17b, Abhd2, Abhd4, Abhd5, Abhd8, Abi1, Abi2, Abi3, Abi3bp, Ablim1, Abo, Abr, Abra, Abraxas1, Abtb1, Abtb2, Acaa1a, Acaa1b, Acaa2, Acad10, Acad8, Acad9, Acadm, Acads, Acadvl, Acap3, Acat2, Acat3, Acbd3, Acbd4, Acbd6, Acd, Acer2, Acer3, Acin1, Ackr3, Acly, Aco1, Aco2, Acot10, Acot13, Acot2, Acp2, Acrbp, Acsbg1, Acsl1, Acsl5, Acsm1, Acss2, Acss3, Actb, Actc1, Actl6a, Actl7a, Actl7b, Actn1, Actr10, Actr1a, Actr1b, Actr3, Actr3b, Acvr1, Acvr2b, Acy1, Acy3, Acyp2, Ada, Mapda, Adam15, Adam17, Adam22, Adam26a, Adam30, Adam33, Adam5, Adam9, Adamdec1, Adamts4, Adamts7, Adamtsl4, Adamtsl5, Adap1, Adap2, Adarb1, Adarb2, Adat1, Adat2, Adck1, Adck2, Adck5, Adcy6, Adcy7, Add1, Add3, Adgra2, Adgre5, Adgrl1, Adh5, Adh7, Adi1, Adipoq, Adipor1, Adipor2, Adk, Adnp, Ado, Adora2b, Adpgk, Adprh (PMID 21570461)
- Adprs, Adrm1, Adsl, Aebp1, Aebp2, Aen, Afap1l1, Aff1, Aff4, Afg1l, Afg3l1, Afg3l2, Afmid, Afp, Aftph, Agap1, Agap2, Agbl2, Ager, Agfg1, Agfg2, Aggf1, Ago2, Ago3, Ago4, Agpat1, Agpat2, Agpat3, Agpat5, Agps, Agrn, Agrp, Agtr1b, Agtrap, Ahctf1, Ahcy, Ahcyl1, Ahdc1, Ahi1, Ahnak, Ahnak2, Ahrr, Ahsa1, Ahsa2, Ahsg, Aifm1, Aifm2, Prg3, Aig1, Aim2, Aimp1, Aimp2, Aip, Ak1, Ak2, Ak3, Ak4, Ak5, Akap1, Akap12, Akap6, Akap8, Akap8l, Akap9, Akp3, Akr1a1, Akr1b1, Akr1b7, Akr1b8, Akr1c12, Akr1c13, Akr1c14, Akr1c18, Akr1c19, Akr7a5, Akt1s1, Akt3, Alad, Alas1, Alb, Alcam, Aldh18a1, Aldh1a1, Aldh1a7, Aldh1b1, Aldh1l2, Aldh2, Aldh3a1, Aldh3a2, Aldh3b1, Aldh4a1, Aldh5a1, Aldh6a1, Aldh8a1, Aldoa, Aldoc, Alg1, Alg10, Alg11, Alg12, Alg2, Alg3, Alg5, Alg8, Alg9, Alk, Alkbh2, Alkbh3, Alkbh5, Alkbh7, Alkbh8, Alox5ap, Alox8, Als2, Alyref, Amacr, Ambra1, Amd2, Amdhd2, Amfr, Amigo1, Ammecr1l, Amotl2, Ampd2, Amy2b, Amz2, Anapc1, Anapc11, Anapc13, Anapc2, Anapc4, Anapc5, Anapc7, Ang2, Ang4, Angel1, Angpt2, Angptl3, Ank, Ank3, Ankfy1, Ankle2, Ankmy1, Ankmy2, Ankrd1, Ankrd10, Ankrd12, Ankrd13a, Ankrd13b, Ankrd13c, Ankrd13d (PMID 21570461)
- Ankrd17, Ankrd23, Ankrd24, Ankrd27, Ankrd48, Ankrd39, Ankrd40, Ankrd42, Ankrd46, Ankrd49, Ankrd50, Ankrd54, Anks3, Anks6, Ankzf1, Anln, Ano10, Ano5, Ano7, Anp32a, Anp32e, Antkmt, Anxa1, Anxa11, Anxa2, Anxa3, Anxa5, Anxa6, Anxa8, Anxa9, Aoc1, Aoc2, Aoc3, Aox2, Ap1g1, Ap1g2, Ap1m1, Ap1s2, Ap1s3, Ap2a2, Ap2b1, Ap2m1, Ap2s1, Ap3b1, Ap3d1, Ap3m1, Ap3m2, Ap3s2, Ap4b1, Ap4m1, Ap4s1, Apaf1, Apbb1, Apbb3, Apc, Apeh, Apex1, Hap1, Aph1a, Apip, Aplf, Aplp2, Apoa2, Apobec1, Apobec3, Apobr, Apoc4, Apoe, Apol9b, Apom, App, Appbp2, Appl1, Appl2, Pds5b, Aptx, Aqp12, Aqp2, Aqp5, Aqp7, Aqp8, Aqp9, Aqr, Ar, Arcn1, Areg, Arf2, Arf3, Arf5, Arf6, Arfgap1, Arfgap2, Arfgap3, Arfrp1, Arg1, Arg2, Arglu1, Arhgap1, Arhgap10, Arhgap12, Arhgap17, Arhgap19, Arhgap22, Arhgap24, Arhgap25, Arhgap27, Arhgap29, Arhgap30, Arhgap31, Arhgap32, Arhgap35, Arhgap4, Arhgap45, Arhgap6, Arhgdib, Arhgef1, Arhgef18, Arhgef19, Arhgef2, Arhgef28, Arhgef3, Arhgef4, Arid2, Arid3b, Arid4b, Arid5a, Arid5b, Arih1, Arih2, Arl1, Arl10, Arl16, Arl2, Arl2bp, Arl3, Arl4a, Arl4c, Arl5a, Arl5b, Arl6, Arl6ip4, Arl6ip5, Arl6ip6, Arl8a, Arl8b, Armc10, Armc6, Armc7, Armc8, Armc9, Armcx2 (PMID 21570461)
- Armcx5, Arnt, Arpc1a, Arpc1b, Arpc3, Arpc4, Arpc5, Arpc5l, Arpp19, Arrb1, Arrb2, Arrdc1, Arrdc2, Arrdc3, Arrdc4, Arsa, Arsb, Arsg, Art2b, Arv1, Asah1, Asah2, Asap2, Asap3, Asb1, Asb12, Asb3, Asb6, Asb7, Asb8, Ascc1, Ascc2, Ascl1, Ascl2, Ascl3, Asf1a, Asf1b, Ash1l, Ash2l, Asl, Asnsd1, Aspa, Asph, Asphd1, Aspscr1, Asrgl1, Aste1, Asxl2, Atad2, Atad3a, Ate1, Atf2, Atf3, Atf4, Atf5, Atf6b, Atf7, Atf7ip, Atg10, Atg12, Atg16l1, Atg2a, Atg2b, Atg3, Atg4b, Atg4c, Atg5, Atg7, Atg9b, Atic, Atl3, Atm, Atmin, Atn1, Atoh8, Atox1, Atp10a, Atp10d, Atp13a1, Atp13a2, Atp1a1, Atp1a2, Atp1b1, Atp1b3, Atp2a1, Atp2a2, Atp2b4, Atp2c1, Atp5f1a, Atp5f1b, Atp5f1d, Atp5f1e, Atp5mc2, Atp5mc3, Atp5mg, Atp5pb, Atp5pd, Atp5pf, Atp5po, Atp6ap1, Atp6ap2, Atp6v0a1, Atp6v0a2, Atp6v0b, Atp6v0d1, Atp6v0e, Atp6v1a, Atp6v1b2, Atp6v1c1, Atp6v1d, Atp6v1g1, Atp6v1h, Atp7a, Atp7b, Atp9a, Atp9b, Atpaf2, Atpsckmt, Atrx, Rad54l, Atxn1, Atxn10, Atxn2, Atxn2l, Atxn3, Atxn7l2, Aup1, Aurka, Aurkaip1, Aurkc, Aven, Avil, Avp, Avpi1, Axin2, Axl, Csrnp1, Azi2, Azin1, B2m, B3galnt2, B3galt4, B3galt6, B3gat3, B3gnt2, B4galt1, B4galt3, B4galt7, B4gat1, B9d1, B9d2 (PMID 21570461)
- Babam2, Bace1, Bace2, Bach1, Bach2, Bad, Bag1, Bag3, Bag4, Bag5, Bag6, Bahcc1, Bahd1, Baiap2, Baiap2l2, Bak1, Banf1, Bap1, Bard1, Barx2, Baz1a, Baz2a, Bbc3, Bbs12, Bbs2, Bbs4, Bbs5, Bbs7, Bbs9, Bbx, Bcam, Bcap29, Bcap31, Bcar3, Bcas1, Bcas2, Bcas3, Bccip, Bcdin3d, Bckdha, Bckdhb, Bcl10, Bcl11b, Bcl2, Bcl2l1, Bcl2l11, Bcl2l13, Bcl2l14, Bcl2l2, Bcl6, Bcl7a, Bcl7b, Bcl9l, Bcor, Bcorl1, Bcs1l, Bend7, Best2, Bet1, Bet1l, Bex2, Bex3, Bex4, Bfar, Bfsp2, Bgn, Bhlha15, Bhlhb9, Bhlhe40, Bhmt, Bicd2, Bicdl1, Bicra, Bid, Bin1, Birc2, Birc3, Birc5, Birc6, Blcap, Blm, Vps50, Blmh, Bloc1s3, Bloc1s5, Bloc1s6, Bltp3a, Bltp3b, Blvra, Blvrb, Bmal2, Bmf, Bmi1, Bmp1, Bmp2k, Bmp4, Bmp7, Bmp8b, Bmper, Bmpr1a, Bmpr1b, Bmpr2, Bms1, Bnc1, Bnip1, Bnip2, Bnip3l, Bnipl, Boc, Bola1, Bola2, Bola3, Bop1, Borcs5, Bphl, Bpnt1, Bpnt2, Brca2, Brcc3, Brd4, Brd8, Brd9, Brf1, Bri3, Brip1, Brms1, Hgh1, Brpf1, Brwd1, Brwd3, Bscl2, Bsdc1, Bsg, Bst1, Bst2, Btbd1, Btbd10, Btbd3, Btbd6, Btd, Btf3l4, Btg1, Btg3, Btrc, Bub1b, Bub3, Bud13, Bud23, Brix1, Rpf1, Bzw1 (PMID 21570461)
- Bzw2, C1galt1, C1galt1c1, C1qa, C1qbp, C1ql3, C1qtnf1, C1qtnf12, C1qtnf2, C1qtnf6, C1rl, C1s1, C2, C2cd3, C3, C4b, C4bp, C8b, Cab39l, Cacna1a, Hpca, Cacna2d3, Cacnb1, Cacnb3, Cacnb4, Cacng6, Cad, Cadm1, Cadps2, Calb2, Calca, Calcoco1, Calcoco2, Cald1, Calm2, Calm3, Calm4, Calml4, Calr4, Calu, Camk1, Camk2b, Camk2d, Camk2g, Camk2n1, Camkk2, Camkv, Caml, Camp, Camsap2, Cand2, Cant1, Canx, Cap1, Capg, Capn1, Capn10, Capn2, Capn5, Capn7, Capns1, Caprin1, Capsl, Capza1, Capzb, Ca11, Ca13, Ca7, Card10, Carhsp1, Carm1, Carmil3, Cars1, Casc3, Cask, Caskin2, Casp12, Casp14, Casp2, Casp3, Casp4, Casp6, Casp7, Casp8, Casp9, Cat, Catsperd, Cav2, Cavin1, Cavin2, Cavin3, Cbfa2t2, Cbfb, Cbl, Cblb, Cblc, Cbll1, Cbln2, Cbs, Cbx2, Cbx3, Cbx6, Cbx8, Cc2d1a, Cc2d2a, Ccar1, Cfap263, Vma22, Ccdc116, Ccdc117, Ccdc12, Ccdc124, Ccdc125, Ccdc126, Ccdc127, Ccdc13, Ccdc134, Ccdc137, Ccdc14, Ccdc25, Ccdc28a, Ccdc28b, Ccdc43, Taco1, Ccdc50, Ccdc51, Ccdc57, Ccdc59, Drc2, Ccdc66, Ccdc68, Ccdc71, Ccdc73, Ccdc77, Ccdc80, Ccdc82, Ccdc85b, Ccdc86, Ccdc87, Ccdc88a, Ccdc88b, Ccdc88c, Ccdc9, Ccdc90b, Ccdc91, Ccdc92, Ccdc93, Ccdc97, Cchcr1, Ccl2, Ccl22 (PMID 21570461)
- Ccl25, Ccl27a, Ccl5, Ccl7, Ccm2, Ccn4, Ccnb1, Ccnc, Ccnd1, Ccndbp1, Ccne1, Ccne2, Ccnf, Ccng1, Ccng2, Ccnk, Ccnl1, Ccno, Ccnt1, Ccr10, Ccr4, Ccr5, Ccrl2, Ccser2, Cct2, Cct3, Cct4, Cct5, Cct6a, Cct6b, Cct8, Cd109, Cd14, Cd151, Cd164, Cd19, Cd200, Cd209a, Cd226, Cd248, Cd24a, Cd27, Cd274, Cd276, Cd2ap, Cd2bp2, Cd300a, Cd300lb, Cd320, Cd37, Cd38, Cd4, Cd40, Cd40lg, Cd44, Cd47, Cd53, Cd59a, Cd59b, Cd63, Cd68, Cd80, Cd81, Cd82, Cd84, Cd8b1, Cd9, Cd93, Cd99l2, Cdan1, Cdc123, Cdc14b, Cdc16, Cdc20, Cdc23, Cdc25a, Cdc25c, Cdc26, Cdc27, Cdc34, Cdc37, Cdc37l1, Cdc42, Cdc42bpb, Cdc42ep1, Cdc42ep3, Cdc42ep4, Cdc42ep5, Cdc42se1, Cdc45, Cdc5l, Cdc6, Cdc7, Cdc73, Cdca2, Cdca3, Cdca4, Cdca5, Cdca7, Cdh12, Cdh16, Cdh2, Cdh22, Cdh4, Cdh6, Cdhr2, Cdipt, Cdk1, Cdk10, Cdk11b, Cdk12, Cdk13, Cdk18, Cdk2, Cdk20, Cdk2ap2, Cdk3, Cdk5r1, Cdk5rap1, Cdk5rap2, Cdk8, Cdk9, Cdkal1, Cdkl1, Cdkl2, Cdkl3, Xtbd1, Cdkn2c, Cdkn2d, Cdr2, Cds2, Cdsn, Cdt1, Cdv3, Cdx2, Cdyl, Ceacam19, Cebpe, Cebpg, Cela1, Celf1, Celsr3, Cemip2, Cenatac, Cend1, Cenpa, Cenpb, Cenph, Cenpi, Cenpk (PMID 21570461)
- Cenpl, Cenpm, Cenpn, Cenpp, Cenpq, Cenps, Cenpt, Cenpx, Cep120, Cep131, Cep164, Cep170, Cep41, Cep43, Cep57, Cep63, Cep68, Cep72, Cep78, Cep83, Cep85, Cep89, Cep97, Cept1, Cercam, Cers2, Cers5, Cert1, Ces1g, Cetn3, Cfap20, Cfap65, Cfc1, Cfdp1, Cfh, Cfl2, Cfp, Cftr, Cggbp1, Cgnl1, Cgrrf1, Chac1, Chaf1a, Chaf1b, Champ1, Chchd1, Chchd10, Chchd2, Chchd4, Chchd6, Chchd7, Chd1, Chd4, Chd8, Chek1, Chek2, Cherp, Chfr, Chgb, Chi3l1, Chic2, Chka, Chkb, Chm, Chmp1b, Chmp2a, Chmp2b, Chmp4b, Chmp4c, Chmp5, Chmp7, Chodl, Chordc1, Chpf, Chpt1, Chrac1, Chrdl2, Chrm2, Chrna9, Chrnb1, Chrnd, Chrne, Chst12, Chst14, Chst5, Chst8, Chtf18, Chuk, Churc1, Ciao1, Ciao3, Ciapin1, Cib1, Cic, Cilk1, Cirbp, Cisd1, Cish, Cit, Dhdds, Cited2, Cited4, Ciz1, Ckap2l, Ckap4, Ckap5, Cks2, CLCA4, Clca4a, Clcc1, Clcf1, Clcn2, Clcn3, Clcn6, Clcn7, Cldn12, Cldn15, Cldn2, Cldn23, Cldn3, Cldn4, Cldn6, Cldn7, Cldn9, Cldnd1, Clec11a, Clec16a, Clec1a, Clec2d, Clec4f, Clec7a, Clic1, Clic4, Clint1, Clip1, Clip2, Clip4, Clk1, Clk2, Clk3, Clk4, Cln3, Cln5, Cln6, Cln8, Clnk, Clns1a, Clock, Clp1, Clpb, Clpp (PMID 21570461)
- Clptm1, Clpx, Clrn1, Clspn, Clstn3, Clta, Cltb, Ift38, Cma1, Cmas, Cmbl, Cmc1, Cmklr1, Cmpk1, Cmtm4, Cmtm6, Cmtm7, Cndp2, Cnga1, Cngb3, Cnih1, Cnih4, Cnn2, Cnnm2, Cnnm3, Bloc1s4, Cnot10, Cnot2, Cnot3, Cnot4, Cnot6l, Cnot7, Cnot9, Cnp, Cnpy2, Cnpy3, Cnr1, Cntf, Cntfr, Coa3, Coa4, Coasy, Cobll1, Cog2, Cog3, Cog4, Cog6, Coil, Col11a2, Col13a1, Col18a1, Col23a1, Col27a1, Col2a1, Col3a1, Col4a1, Col4a2, Col5a2, Col5a3, Col6a1, Col7a1, Col9a1, Colgalt1, Commd1, Commd10, Commd2, Commd3, Commd4, Commd5, Commd6, Commd8, Comtd1, Cop1, Copb1, Copb2, Cope, Copg1, Cops3, Cops4, Cops5, Cops6, Cops7a, Cops7b, Cops8, Copz1, Copz2, Coq10b, Coq3, Coq5, Coq7, Coq8b, Coq9, Corin, Coro1a, Coro1b, Coro1c, Coro2a, Coro2b, Coro6, Cort, Cox10, Cox15, Cox17, Cox19, Cox4i1, Cox5a, Cox5b, Cox6a1, Cox6a2, Cox6c, Cox7a1, Cox7a2, Cox7a2l, Cp, Cpeb1, Cpeb2, Cpn1, Cpne2, Cpne3, Cpne4, Cpne7, Cpne8, Cpox, Cpsf1, Cpsf2, Cpsf3, Cpsf6, Cpt1b, Cpt1c, Cpt2, Cr2, Crabp1, Cracr2a, Crat, Crbn, Crcp, Creb1, Creb3, Creb3l1, Creb3l2, Creb5, Crebbp, Creld1, Creld2, Crem, Crim1, Crip2, Crisp3, Crisp4, Crk (PMID 21570461)
- Crkl, Crlf3, Crls1, Crmp1, Crnkl1, Crocc, Crtap, Crtc3, Cry2, Cryab, Crybb1, Crybg3, Cryl1, Crym, Cryz, Cryzl1, Cs, Csad, Csde1, Cse1l, Csf1, Csf1r, Csf2, Csgalnact2, Csl, Csmd1, Csn3, Csnk1d, Csnk1e, Csnk1g1, Csnk1g2, Csnk1g3, Csnk2a2, Cspg4, Cspp1, Csprs, Csrnp2, Cst11, Cst3, Cst6, Cst8, Cstad, Cstf1, Cstf2, Cstf3, Ctcf, Ctcfl, Ctdp1, Ctdsp1, Ctdsp2, Scp2, Ctdspl2, Ctf1, Cth, Cthrc1, Ctnna1, Ctnna2, Ctnna3, Ctnnal1, Ctnnb1, Ctnnbip1, Ctnnbl1, Ctps1, Ctps2, Ctr9, Ctrb1, Ctrl, Ctsa, Ctsb, Ctsd, Ctsh, Ctss, Ctsz, Cttn, Cttnbp2nl, Ctu1, Cuedc2, Cul1, Cul2, Cul3, Cul4a, Cul4b, Cul5, Cuta, Cutc, Cux1, Cwc25, Cwf19l2, Cx3cr1, Cxadr, Cxcl1, Cxcl11, Cxcl12, Cxcl15, Cxcl16, Cxcl17, Cxcl2, Cxcl3, Cxcr2, Cxxc1, Cyb561a3, Cyb561d1, Cyb561d2, Cyb5a, Cyb5b, Cyb5d2, Cyb5r1, Cyb5r3, Cyb5r4, Cyc1, Cyfip1, Cyld, Cyp20a1, Cyp27a1, Cyp2b9, Cyp2c55, Cyp2d22, Cyp2d40, Cyp2j13, Cyp2j6, Cyp2r1, Cyp2s1, Cyp3a13, Cyp4f13, Cyp4f16, Cyp4v3, Cyp4x1, Cyp7b1, Cyth1, Cyth2, Cyth3, Daam1, Daam2, Dab2ip, Dach2, Dact1, Dad1, Dag1, Dalrd3, Dap, Dap3, Dapk1, Dapk3, Dapl1, Dapp1, Dars1, Dazap2, Dazl, Dbf4, Dbi, Dbn1 (PMID 21570461)
- Dbndd2, Dbnl, Dbp, Dbr1, Dbt, Dcaf11, Dcaf13, Dcaf5, Dcaf7, Dcakd, Dcbld1, Dcbld2, Dck, Dclk3, Dclre1b, Dcn, Dcp1a, Dcp1b, Dcstamp, Dctd, Dctn1, Dctn2, Dctn3, Dctn4, Dctn5, Dctn6, Dcun1d2, Dcun1d3, Dcun1d4, Dcun1d5, Ddah1, Ddah2, Ddb1, Ddb2, Ddc, Ddhd1, Ddi2, Ddit3, Ddit4, Ddo, Ddost, Ddr1, Ddr2, Ddrgk1, Ddt, Ddx1, Ddx17, Ddx19a, Ddx19b, Ddx20, Ddx21, Ddx24, Ddx27, Ddx39a, Ddx3x, Ddx3y, Ddx41, Ddx46, Ddx47, Ddx49, Ddx5, Ddx50, Ddx51, Ddx52, Ddx54, Ddx6, Deaf1, Decr1, Decr2, Dedd, Dedd2, Def6, Defa1, Defa20, Defb15, Defb18, Defb23, Defb25, Defb35, Defb43, Defb6, Degs1, Dek, Dennd1a, Dennd2a, Dennd2b, Dennd5a, Dennd5b, Dennd6b, Denr, Depdc1a, Depdc1b, Depdc5, Derl1, Derl2, Des, Desi1, Desi2, Dexi, Dffa, Dgat1, Dgat2, Dgcr2, Dgcr6, Dgcr8, Dgka, Dgkq, Dgkz, Dguok, Dhcr7, Dhdh, Dhfr, Dhh, Dhodh, Dhrs1, Dhrs13, Dhrs4, Dhrs7, Dhrs7b, Dhrsx, Dhx15, Hrh2, Dhx16, Dhx29, Dhx30, Dhx32, Dhx35, Dhx36, Dhx37, Dhx38, Dhx57, Dhx58, Dhx8, Dhx9, Diaph1, Diaph3, Dicer1, Dido1, Dimt1, Dip2b, Dis3, Dis3l, Dis3l2, Disp1, Dlat, Dlg1, Dlg4, Dlgap4, Dlgap5, Dlk2, Dlst (PMID 21570461)
- Dlx1, Dlx1as, Dlx2, Dlx3, Dlx4, Dmac2, Dmac2l, Dmap1, Dmbx1, Dmgdh, Dmkn, Dmtn, Dnai4, Dnaja2, Dnaja3, Dnajb1, Dnajb12, Dnajb13, Dnajb2, Dnajb5, Dnajb6, Dnajb8, Dnajc10, Dnajc12, Dnajc14, Dnajc15, Dnajc16, Dnajc17, Dnajc18, Dnajc19, Dnajc24, Dnajc3, Dnajc30, Dnajc4, Dnajc5, Dnajc5b, Dnajc7, Dnajc8, Dnal1, Dnase1l1, Dnase1l2, Dnase2a, Dnase2b, Dnd1, Dner, Dnm1l, Dnm3os, Dnmbp, Dnmt1, Dnmt3l, Dnpep, Dnttip1, Doc2a, Dock1, Dock4, Dok1, Dok3, Dok4, Dolk, Dolpp1, Donson, Dot1l, Dpagt1, Gpt, Dpep1, Dpf3, Dph2, Dph3, Dph5, Dpm1, Dpm2, Dpm3, Dpp3, Dpp7, Dpp8, Dpp9, Dppa1, Dppa4, Dpy30, Dpysl2, Dqx1, Dram2, Rbm45, Drd2, Drg1, Drg2, Drosha, Dscc1, Dsg1b, Dsg2, Dsn1, Dsp, Dspp, Dst, Dstn, Dstyk, Dtd1, Dtna, Dtnb, Dtnbp1, Dtwd1, Dtx2, Dtx4, Dtymk, Dus1l, Dus2, Dus3l, Dus4l, Dusp1, Dusp10, Dusp11, Dusp14, Dusp16, Dusp19, Dusp21, Dusp22, Dusp23, Dusp28, Dusp3, Dusp4, Dusp6, Dusp7, Dusp8, Dusp9, Dut, Dvl1, Dvl2, Dvl3, Dxo, Dym, Dync1h1, Dync1i2, Dync1li1, Dync1li2, Dync2i1, Dync2i2, Dync2li1, Dynll2, Dynlrb1, Dynlrb2, Dynlt3, Dynlt5, Dyrk1a, Dyrk1b, Dyrk3, E2f1, E2f2, E2f3, E2f4, E2f5, E2f6 (PMID 21570461)
- E2f7, E4f1, Eaf2, Eapp, Ear4, Ebag9, Ebf4, Ebna1bp2, Ebp, Ebpl, Ecd, Ece1, Ech1, Echdc1, Echdc2, Echdc3, Echs1, Eci2, Ecm1, Ecsit, Ect2, Eda2r, Edc4, Edem1, Edem2, Edf1, Edil3, Edn1, Eed, Eef1a1, Eef1a2, Eef1akmt1, Eef1b2, Eef1d, Eef1e1, Eef1g, Eef2, Eefsec, Eeig1, Drc8, Efcab5, Efcab7, Efemp2, Efl1, Efna1, Efna2, Efna4, Efnb1, Efnb3, Efr3a, Eftud2, Egfl7, Egfl8, Egflam, Egfr, Egln1, Egln2, Egln3, Egr1, Egr2, Ehbp1, Ehd1, Ehd2, Ehd4, Ehf, Ehmt1, Ehmt2, Ei24, Eid3, Eif1a, Eif1ax, Eif1b, Eif2a, Eif2ak1, Eif2ak2, Eif2b1, Eif2b2, Eif2b4, Eif2b5, Eif3a, Eif3b, Eif3c, Eif3d, Eif3f, Eif3h, Eif3i, Eif3k, Eif3l, Eif3m, Eif4a1, Eif4a3, Eif4b, Eif4e, Eif4e3, Eif4ebp1, Eif4ebp2, Eif4enif1, Eif4g1, Eif4g2, Eif5, Eif5b, Eif6, Eipr1, Cela3b, Elac2, Elavl1, Elavl2, Elf1, Elf2, Elf3, Elk3, Ell, Ell2, Ell3, Elmo1, Elmo2, Elmo3, Elmod3, Eloa, Elob, Eloc, Elof1, Elovl1, Elovl6, Elp1, Elp2, Elp3, Elp5, Emc2, Emc4, Emc6, Emc9, Emd, Emg1, Emilin1, Emilin2, Eml1, Eml3, Eml4, Eml5, Emp1, Emp3, Enc1, Endod1, Eng, Eno1, Eno2, Eno3, Enoph1, Enox2 (PMID 21570461)
- Enpp4, Ensa, Entpd2, Entpd4, Entpd6, Entr1, Ep300, Ep400, Epb41, Epb41l1, Epb41l2, Epb41l4a, Epb41l5, Epgn, Epha5, Epha7, Epha8, Ephb4, Ephb6, Epm2aip1, Epn2, Epn3, Epor, Eprs1, Eps15, Eps8l2, Eral1, Erc1, Ercc1, Ercc3, Ercc4, Ercc5, Ercc8, Erfe, Erg, Ergic1, Ergic2, Ergic3, Erh, Eri2, Eri3, Erich1, Erlin1, Ermap, Ermp1, Ern1, Erp29, Erp44, Errfi1, Esam, Esco2, Esd, Espl1, Espnl, Esr1, Esyt1, Etaa1, Etf1, Etfa, Etfb, Etfdh, Etfrf1, Ethe1, Ets1, Ets2, Etv5, Etv6, Eva1b, Evi2b, Evi5, Evi5l, Evx1, Ewsr1, Exd1, Exd2, Exo1, Exo5, Exoc2, Exoc3, Exoc3l, Exoc4, Exoc6, Exoc7, Exoc8, Exog, Exosc1, Exosc2, Exosc3, Exosc5, Exosc6, Exosc7, Exosc8, Exosc9, Ext1, Ext2, Extl1, Extl2, Extl3, Eya2, Eya3, Ezh1, Ezh2, F11, F11r, F12, F13a1, F8a, Faah, Fabp2, Fadd, Fads1, Fads2, Fads3, Fads6, Faf1, Faf2, Fah, Fahd1, Fahd2a, Faim, Fam107a, Fam110a, Fam110c, Sir2l1, Fam120b, Fam13a, Fam151a, Fam162a, Fam168a, Fam168b, Fam169b, Fam171a1, Fam171b, Fam174a, Fam20a, Fam20b, Fam234a, Fam3b, Fancc, Fancd2, Fancg, Fanci, Fancl, Fancm, Fap, Far1, Fars2, Farsa, Farsb, Fas (PMID 21570461)
- Fastk, Fastkd1, Fastkd5, Fat1, Fate1, Fbln1, Fbn1, Fbxl12, Fbxl13, Fbxl14, Fbxl15, Fbxl18, Fbxl4, Fbxl5, Fbxl6, Fbxl8, Fbxl9, Fbxo17, Fbxo2, Fbxo21, Fbxo25, Fbxo28, Fbxo3, Fbxo30, Fbxo31, Fbxo32, Fbxo33, Fbxo34, Fbxo36, Fbxo38, Fbxo4, Fbxo42, Fbxo46, Fbxo5, Fbxo6, Fbxo7, Fbxo8, Fbxo9, Fbxw18, Fbxw7, Fbxw8, Fcamr, Fcer1g, Fcf1, Fcgr3, Fcgr4, Fcgrt, Fcho2, Fchsd1, Fchsd2, Fcnb, Fcrl5, Fcsk, Fdps, Fdx1, Fdxr, Fech, Fem1a, Fem1b, Fem1c, Fen1, Fer, Ferd3l, Fes, Fetub, Fez2, Ffar2, Fgd2, Fgd3, Fgd5, Fgd6, Fgf1, Fgf16, Fgf21, Fgf8, Fgfbp1, Fgfbp3, Fgfr1op2, Fgfr2, Fgfr4, Fgg, Fh1, Fhl1, Fhl2, Fhl4, Fhod1, Fhod3, Fibp, Fign, Fignl1, Fip1l1, Fis1, Fiz1, Fkbp11, Fkbp14, Fkbp1a, Fkbp4, Fkbp7, Fkbp8, Fkbp9, Fkbpl, Fktn, Flad1, Flcn, Flg2, Fli1, Flii, Flna, Flot2, Flrt3, Flvcr2, Flywch2, Fmn2, Fmnl3, Fmo1, Fmo2, Fmo4, Fn3k, Fnbp1l, Fnbp4, Fndc3b, Fndc4, Fndc7, Fnta, Fntb, Fos, Foxa1, Foxa2, Foxa3, Foxc2, Foxd4, Foxf1, Foxi1, Foxj1, Foxj2, Foxj3, Foxk1, Foxl1, Foxm1, Foxn2, Foxo1, Foxo6, Foxp1, Foxp4, Foxq1, Foxr1, Foxred1, Foxs1, Fpgs, Fpr2 (PMID 21570461)
- Frat1, Frat2, Ncs1, Frk, Frmd6, Frmd8, Frrs1, Frs2, Fry, Fryl, Fst, Fth1, Ftl1, Fto, Ftsj1, Ftsj3, Fubp1, Fubp3, Fuca1, Fuca2, Fundc1, Fundc2, Furin, Fus, Fut2, Fut4, Fut8, Fv1, Fxn, Fxyd1, Fxyd2, Fxyd3, Fxyd5, Fzd2, Fzd5, Fzd6, Fzd8, Fzr1, G0s2, G3bp1, G3bp2, G6pc3, G6pdx, Gaa, Gab1, Gab3, Gabarap, Gabarapl1, Gabarapl2, Gabpa, Gabpb1, Gabra3, Gabra5, Gabrb1, Gabrb3, Gabrd, Gabrg3, Gabrr1, Gadd45a, Gadd45g, Gak, Gal3st2, Gale, Galk1, Galm, Galns, Galnt1, Galnt10, Galnt11, Galnt12, Galnt2, Galt, Ggta1, Gan, Ganab, Ganc, Gapdh, Gapvd1, Gar1, Garnl3, Gars1, Gart, Gas2l1, Drc4, Gata1, Gata4, Gata5, Gatad1, Gatad2b, Gatb, Gatd1, Gba1, Gba2, Gbf1, Gbp2, Gbp3, Gbp5, Gca, Gcc2, Gcdh, Gch1, Gclm, Gcnt1, Gcnt2, Gdf15, Gdf9, Gdi1, Gdi2, Gdpd1, Gdpd2, Gdpd3, Gdpd4, Gdpd5, Gemin2, Gemin4, Gemin5, Gemin6, Gemin7, Get1, Gfer, Gfi1, Gfm1, Gfod1, Gfod2, Gfpt1, Gfral, Gfus, Gga3, Ggact, Ggcx, Ggnbp2, Ggt1, Pggt1b, Ggt6, Ggt7, Ghdc, Ghitm, Ghrh, Ghrl, Gigyf1, Gigyf2, Gimap1, Gimap9, Gin1, Gins3, Gins4, Gipc1, Gipc2, Gipc3, Git1, Git2, Gja1 (PMID 21570461)
- Gja3, Gja6, Gja8, Gjb1, Gjb3, Gjb4, Gjb6, Gjc1, Gjc2, Gjd3, Gla, Glb1, Gldn, Gle1, Glg1, Gli1, Gli3, Glipr2, Glis1, Glis2, Glmn, Glod4, Glra1, Glrb, Glrp1, Glrx, Glrx2, Glrx3, Gls2, Glt8d1, Glt8d2, Gltp, Gltpd2, Glul, Glyat, Glyctk, Gmcl1, Gmds, Gmeb2, Gmip, Gmppa, Gmppb, Gmpr, Gmpr2, Gna11, Gna12, Gna13, Gna14, Gnaq, Gnas, Gnb1, Gnb1l, Gnb2, Gnb3, Gnb5, Gne, Gng10, Gng12, Gng3, Gngt2, Gnl2, Gnl3, Gnl3l, Gnpda1, Gnptab, Gnptg, Gns, Golga1, Golga2, Golga3, Golga4, Golga5, Golga7, Golim4, Golm1, Golph3l, Golt1a, Golt1b, Gopc, Gorab, Gorasp2, Gosr1, Gosr2, Got2, Gpaa1, Gpam, Gpat4, Gpatch1, Gpatch4, Gpbp1, Gpc1, Gpc3, Gpc4, Gpcpd1, Gpd2, Gpha2, Gphn, Gpihbp1, Gpkow, Gpld1, Gpn1, Gpn2, Gpn3, Gpnmb, Gpr107, Gpr108, Gpr135, Gpr137, Gpr149, Gpr155, Gpr156, Gpr158, Gpr171, Gpr176, Gpr180, Gpr19, Gpr21, Gpr22, Gpr37l1, Gpr45, Gpr68, Gpr85, Gphr, Gprasp1, Gprc5a, Gprc5b, Gprc6a, Gps1, Gps2, Gpsm1, Gpsm2, Gpsm3, Gpx1, Gpx2, Gpx4, Gpx8, Gramd1a, Gramd1b, Gramd4, Grap2, Grb10, Grb14, Grb2, Grb7, Grcc10, Grhl2, Grhl3, Grhpr, Gria3, Grik4 (PMID 21570461)
- Grik5, Grina, Grip1, Gripap1, Grk2, Grk5, Grk6, Grm1, Grn, Grpel1, Grsf1, Grwd1, Gsc, Gsdma, Gsdmd, Gsdme, Gse1, Gsg1, Gspt1, Gss, Gsta3, Gsta4, Gstk1, Gstm4, Gstm5, Gstm6, Gsto1, Gsto2, Gstt3, Gstz1, Gsx1, Qtman, Gtf2e1, Gtf2e2, Gtf2f1, Gtf2f2, Gtf2h1, Gtf2h2, Gtf2h3, Gtf2h4, Gtf2h5, Gtf2ird1, Gtf2ird2, Gtf3c2, Gtf3c4, Gtf3c5, Gtf3c6, Gtpbp1, Gtpbp2, Gtpbp3, Gtpbp4, Ngb, Gtpbp6, Gtse1, Guca1b, Guca2a, Gucy1a2, Gucy2g, Guf1, Guk1, Gusb, Gyg1, Gys1, Gzf1, Gzmc, Gzmd, Gzmm, Gzmn, H13, H1f10, H1f2, H1f5, H2ac10, H2ac11, H2ac12, H2ac15, H2ac18, H2ac20, H2ac21, H2ac22, H2ac23, H2ac4, H2ac6, H2ac7, H2ax, H2az1, H2bc11, H2bc12, H2bc14, H2bc15, H2bc18, H2bc21, H2bc4, H2bc6, H2bc7, H2bc9, H2-T13, H2-D4, H2-DMa, H2-DMb1, H2-M10.1, H2-M3, H2-Q1, H2-Q7, H2-Q8, H2-T10, H2-T23, H2-T3, H3c1, H3c10, H3c13, H3c14, H3c3, H3c4, H3c6, H3c7, H3f3a, H3f3b, H4c11, H4c12, H4c14, H4c16, H4c17, H4c4, H4c6, H4c8, H4c9, Haao, Habp2, Habp4, Hacd2, Hacd3, Hacd4, Hace1, Hagh, Haghl, Hamp2, Hand2, Hao1, Hao2, Hars2, Haspin, Hat1, Haus1, Haus2, Haus7, Hax1, Hba-a1, Hbegf, Hbp1, Hbs1l (PMID 21570461)
- Hccs, Hcfc1, Hcfc1r1, Hcfc2, Hcls1, Hcn2, Hdac2, Hdac3, Hdac4, Hdac5, Hdac6, Hdac7, Hdc, Heca, Hdgf, Hdgfl2, Hdhd2, Hdhd3, Heatr1, Heatr3, Heatr5a, Hectd2, Hectd3, Hecw2, Heg1, Helb, Helq, Helz, Hemgn, Hemk1, Heph, Herc3, Herc4, Herpud1, Herpud2, Hes1, Hes2, Hes6, Hexb, Hexd, Hexim1, Hexim2, Hey1, Hfe, Hgfac, Hgsnat, Hhat, Hhex, Hibadh, Hic2, Hif3a, Higd2a, Hikeshi, Hinfp, Hint1, Hint2, Hint3, Hip1r, Hipk1, Hipk3, Hipk4, Hira, Hirip3, Hivep1, Hk1, Hlcs, Hlf, Hmg20a, Hmg20b, Hmgb2, Hmgcl, Hmgn1, Hmgn2, Hmgn5, Hmgxb4, Hmmr, Hmox2, Hnf1b, Hnf4a, Hnrnpa1, Hnrnpa2b1, Hnrnpab, Hnrnpc, Hnrnpd, Hnrnpdl, Hnrnpf, Hnrnph1, Hnrnpk, Hnrnpl, Hnrnpll, Hnrnpul1, Hnrnpm, Homer1, Hook2, Hook3, Hoxa13, Hoxa2, Hoxa4, Hoxa5, Hoxa7, Hoxb3, Hoxb4, Hoxb5, Hoxb6, Hoxc6, Hoxc8, Hoxc9, Hoxd3, Hpcal1, Hpd, Hpdl, Hpgd, Hpn, Hprt1, Hps1, Hps3, Hps4, Hps5, Hps6, Hpse, Hrh1, Hrh3, Hrnr, Hs1bp3, Hs2st1, Hs3st1, Hs6st3, Hsbp1, Hsd11b1, Hsd17b10, Hsd17b11, Hsd17b12, Hsd17b14, Hsd17b4, Hsd17b8, Hsd3b2, Hsd3b4, Hsd3b7, Hsf1, Hsf2, Hsp90aa1, Hsp90ab1, Hsp90b1, Hspa1a, Hspa2, Hspa4, Hspa4l, Hspa5, Hspa8, Hspa9, Hspb2 (PMID 21570461)
- Hspb6, Hspb7, Hspb8, Hspbap1, Hspd1, Hspe1, Htatsf1, Htr1b, Htr3b, Htra1, Htt, Hus1, Huwe1, Hyal1, Hyal2, Hycc1, Hyi, Hyou1, Iah1, IAP, Iars1, Iars2, Ibtk, Ica1l, Icam1, Icam4, Icmt, Icos, Id1, Id2, Ide, Idh1, Idh2, Idh3b, Idh3g, Ids, Ier2, Ier3, Ier3ip1, Ier5l, Iffo2, Ifi27, Ifi30, Ifi35, Ifit1, Ifit2, Ifit3, Ifitm3, Ifitm5, Ifitm7, Ifna2, Ifna6, Ifna7, Ifnar2, Ifngr1, Ifngr2, Ifnlr1, Ifnz, Ifrd1, Ifrd2, Tor1aip2, Ift122, Ift140, Ift172, Ift20, Ift22, Ift27, Ift52, Ift56, Ift70a1, Ift81, Ift88, Igbp1, Igf1, Igf2, Igf2bp1, Igf2bp3, Imp3, Igf2r, Igfals, Igfbp3, Igfbp4, Igfbp6, Igsf11, Igsf3, Igsf5, Igsf9, Ik, Ikbkb, Ikbke, Ikbkg, Ikzf2, Il10, Il11, Il11ra1, Il13ra1, Il15, Il15ra, Il17rb, Il17rc, Il17rd, Il17re, Il18bp, Il18r1, Il1rap, Il20ra, Il20rb, Il22ra1, Il23r, Il27ra, Il2rg, Il33, Il4i1, Il4ra, Il6ra, Il6st, Ilf2, Ilf3, Ilk, Ilkap, Hacl2, Immp2l, Immt, Impa2, Impact, Impdh2, Ina, Incenp, Ing2, Ing3, Ing4, Ing5, Inhba, Inmt, Ino80b, Ino80c, Ino80e, Inpp1, Inpp4a, Inpp5a, Inpp5b, Inpp5e, Inpp5f, Inpp5k, Inppl1, Insig1, Insig2, Ints1, Ints11, Ints12, Ints3 (PMID 21570461)
- Ints4, Ints5, Ints6l, Ints7, Ipmk, Ipo13, Ipo5, Ipo7, Ipp, Ippk, Iqcb1, Iqce, Iqcf3, Iqgap1, Iqgap3, Irag1, Irag2, Irak2, Irak3, Ireb2, Irf1, Irf2, Irf2bp1, Irf3, Irf5, Irf6, Irf8, Irf9, Irgm1, Irgm2, Irgq, Irs2, Isca1, Iscu, Isg20l2, Isx, Isy1, Isyna1, Itfg2, Itga2, Itga3, Itga6, Itga7, Itgae, Itgb1, Itgb1bp1, Itgb4, Itgb5, Itgb7, Itih2, Itm2b, Itpa, Itpk1, Itpkc, Itpr1, Itpr2, Itpr3, Itprid2, Itprip, Itsn2, Ivd, Ivl, Ivns1abp, Iws1, Jade1, Jade2, Jagn1, Jak1, Jak2, Jak3, Jaml, Jarid2, Jdp2, Kdm4c, Jmjd6, Jmy, Josd2, Jph3, Jpt1, Jpt2, Jtb, Jun, Junb, Jund, Jup, Kank1, Kank2, Kars1, Kat14, Kat2a, Kat2b, Kat5, Kat6b, Kat7, Kat8, Katna1, Katnal1, Katnal2, Katnb1, Kbtbd2, Kbtbd4, Kbtbd7, Kbtbd8, Kcna1, Kcna3, Kcna6, Kcnd1, Kcnj8, Kcnk18, Kcnk2, Kcnk5, Kcnk6, Kcnk7, Kcnn1, Kcnn4, Kcns2, Kcnu1, Kctd10, Kctd12, Kctd15, Kctd20, Kctd4, Kctd5, Kdelr1, Kdelr2, Kdelr3, Kdm1a, Kdm1b, Kdm2b, Kdm4a, Kdm4b, Kdm6a, Kdm6b, Kdm8, Keap1, Kel, Kera, Khdc1c, Khdrbs1, Khk, Khsrp, Kif11, Kif12, Kif13a, Kif18a, Kif1b, Kif1c, Kif22, Kif23, Kif26b (PMID 21570461)
- Kif2a, Kif2c, Kif3a, Kif3b, Kif3c, Kif4, Kif5c, Kifap3, Kifc2, Kin, Kirrel1, Kirrel2, Klc1, Klf10, Klf13, Klf16, Klf2, Klf4, Klf5, Klf6, Klf7, Klf9, Klhdc10, Klhdc2, Klhdc4, Klhdc8b, Klhdc9, Klhl11, Klhl12, Klhl15, Klhl17, Klhl18, Klhl21, Klhl22, Klhl24, Klhl25, Klhl30, Klhl32, Klhl38, Klhl4, Klhl5, Klhl8, Klhl9, Klk1b5, Klk8, Klk9, Klkb1, Klra16, Klra4, Klri1, Kmt5a, Kmt5b, Kmt5c, Kng1, Kntc1, Kpna1, Kpna2, Kpnb1, Kras, Krabd3, Krcc1, Krit1, Krr1, Krt10, Krt12, Krt14, Krt18, Krt20, Krt23, Krt26, Krt32, Krt36, Krt39, Krt4, Krt7, Krt73, Krt79, Krt80, Krt83, Krt84, Krt86, Krtap14, Krtap5-4, Krtap5-5, Krtap6-5, Krtcap2, Krtcap3, Kti12, Kyat1, Kyat3, L1td1, L3mbtl2, L3mbtl3, Lactb2, Lag3, Lage3, Lalba, Lamb1, Lamb2, Lamb3, Lamc1, Lamc2, Lamp1, Lamp2, Lamp3, Lamtor2, Lancl1, Laptm4a, Laptm4b, Larp1b, Larp4b, Lars1, Lars2, Lasp1, Lat, Lat2, Slc7a8, Lats2, Lbp, Lbr, Lbx1, Lbx2, Lca5, Lcat, Lce1c, Lce1e, Lce1f, Lce1g, Lce3c, Lce3f, Lcmt1, Lcn4, Lcn8, Ldb1, Ldha, Ldhc, Ldlr, Ldlrad2, Lef1, Lemd2, Leng1, Leng8, Leo1, Lep, Leprot, Leprotl1, Letm1, Letmd1, Lgals1, Lgals3, Lgals3bp (PMID 21570461)
- Lgals4, Lgals8, Lgals9, Lgr5, Lgsn, Eif2d, Lhcgr, Lhfpl2, Lhx5, Lhx6, Lhx8, Lias, Lif, Lifr, Lig1, Lig3, Lima1, Limd1, Lime1, Limk1, Lims2, Lin28a, Lin37, Lin54, Lin7b, Lins1, Lipa, Lipn, Litaf, Llph, Lman1, Lman1l, Lman2, Lman2l, Lmbr1, Lmbr1l, Lmcd1, Lmf1, Lmf2, Lmln, Lmna, Lmnb1, Lmnb2, Lmo4, Lmod1, Lmtk2, Lnx2, Lonp2, Lonrf1, Loxl3, Loxl4, Lpar2, Lpar3, Lpar4, Lpar6, Lpcat3, Lpcat4, Mboat2, Lpgat1, Lpin2, Lpin3, Lpl, Lpxn, Lrba, Lrch1, Lrig1, Lrig3, Lrit2, Lrp1, Lrp10, Lrp11, Lrp12, Lrp1b, Lrp2, Lrp4, Lrp5, Lrpap1, Lrpprc, Lrrc20, Lrrc23, Lrrc25, Lrrc28, Lrrc3b, Lrrc4, Lrrc40, Lrrc41, Lrrc42, Lrrc45, Lrrc49, Lrrc57, Lrrc8a, Lrrc8c, Lrrc8d, Lrrfip1, Lrrk1, Lrrn4, Lrrn4cl, Lrsam1, Lrtm2, Lsg1, Lsm10, Lsm11, Lsm12, Lsm14a, Lsm2, Lsm3, Lsm4, Lsm5, Lsm6, Lsr, Lss, Lst1, Ltbp1, Ltbp3, Ltbp4, Ltbr, Ltc4s, LTO1, Ltv1, Luc7l, Lum, Luzp1, Ly6a, Ly6c1, Ly6d, Ly6e, Ly6f, Ly6g5b, Ly6g6d, Ly75, Ly9, Ly96, Lyar, Lyg1, Lynx1, Lypla1, Lyrm1, Lyrm2, Lysmd1, Lysmd2, Lysmd4, Lyve1, Lyz1, Lyz2, Lzic, Lztr1, Lzts2, Lzts3, M6pr, Mab21l1, Mab21l2, Maco1 (PMID 21570461)
- Macrod1, Macroh2a1, Mad1l1, Mad2l1, Mad2l1bp, Mad2l2, Madcam1, Madd, Maea, Maf, Maf1, Mafb, Maff, Mafg, Mafk, Magea2, Maged1, Mageh1, Magi3, Magoh, Mal2, Malt1, Maml1, Man1a, Man1a2, Man1b1, Man2a1, Man2a2, Man2b1, Man2b2, Man2c1, Manbal, Manea, Mansc1, Map1b, Map1lc3a, Map1lc3b, Map1s, Map2, Map2k1, Map2k2, Map2k3, Map2k4, Map2k5, Map2k6, Map2k7, Map3k1, Map3k11, Map3k12, Map3k14, Map3k2, Map3k3, Map3k6, Map3k7, Map3k8, Map4, Map4k4, Map6, Map7, Map7d1, Map7d3, Map9, Mapk1, Mapk11, Mapk14, Mapk1ip1, Mapk3, Mapk6, Mapk8, Mapk9, Mapkap1, Mapkapk2, Mapkapk3, Mapkbp1, Mapre1, Mapre2, Marcks, Mark2, Mark3, Mark4, Mars1, Mars2, Masp2, Mast1, Mast2, Mat1a, Mat2a, Matr3, Max, Maz, Mb, Mbd1, Mbd3, Mbd4, Mbd6, Mbip, Mbnl1, Mbnl2, Mboat1, Mbp, Mbtd1, Mbtps1, Mbtps2, Mc1r, Mc3r, Mcam, Mcat, Mcc, Mccc1, Mcee, Mcf2l, Mcl1, Mcm10, Mcm2, Mcm3, Mcm3ap, Mcm4, Mcm5, Mcm6, Mcm7, Mcm8, Mcoln1, Mcoln2, Mcph1, Mcpt2, Mcrs1, Mcts1, Mcu, Mdfic, Mdga2, Mdh1, Mdh2, Mdk, Saxo6, Mdm2, Me2, Mea1, Mecp2, Mecr, Med10, Med11, Med12, Med13, Med13l, Med15, Med18, Med19, Med21, Med23, Med24 (PMID 21570461)
- Med25, Med26, Med27, Med28, Med30, Med31, Med4, Med6, Med7, Med8, Megf10, Megf9, Meis1, Meltf, Men1, Mepce, Metap1, Metap1d, Metap2, Metrn, Mettl1, Mettl17, Mettl2, Mettl27, Mettl3, Mettl4, Mettl6, Mettl8, Mettl9, Mex3c, Mex3d, Mfap1b, Mfap3, Mff, Mfn1, Mfn2, Slc75a1, Mfsd11, Mfsd2a, Slc33a2, Mgat1, Mgat4b, Mgat4c, Mgat5, Mgat5b, Mgst1, Mgst2, Mgst3, Mia, Mia2, Mia3, Mib1, Mib2, Mical2, Mical3, Micall2, Micu1, Micu2, Mid1, Mid1ip1, Midn, Mief1, Mief2, Mif, Mill2, Mip, Mipep, Mis18bp1, Mix23, Mkks, Mkln1, Mknk1, Mknk2, Mkrn2, Mkrn3, Mkx, Mlana, Mlc1, Mlf2, Mllt1, Mllt11, Mllt3, Mlx, Mlxip, Mmab, Mmd, Mmgt1, Mmp11, Mmp13, Mmp14, Mmp17, Mmp1a, Mmp23, Mmp24, Mmp28, Mmp3, Mmp9, Mnat1, Mnd1, Mns1, Mnt, Mob3a, Mob3b, Mob3c, Mob4, Mocos, Mocs1, Mocs2, Mogat2, Mogs, Mok, Mon1a, Mon1b, Morc3, Morc4, Morf4l1, Morf4l2, Morn4, Mospd3, Mov10, Mpc2, Mpdu1, Mpg, Mphosph6, Mpnd, Mpp1, Mpp2, Mppe1, Mprip, Mpv17, Mpv17l, Mr1, Mras, Mre11a, Mreg, Mrgpra2b, Mrgpra6, Mrgprf, Mrgprg, Mrm3, Mrpl1, Mrpl10, Mrpl11, Mrpl12, Mrpl13, Mrpl14, Mrpl15, Mrpl16, Mrpl17, Mrpl18 (PMID 21570461)
- Mrpl2, Mrpl20, Mrpl22, Mrpl23, Mrpl24, Mrpl27, Mrpl28, Mrpl3, Mrpl30, Mrpl33, Mrpl35, Mrpl36, Mrpl38, Mrpl39, Mrpl4, Mrpl43, Mrpl45, Mrpl46, Mrpl47, Mrpl48, Mrpl49, Mrpl50, Mrpl51, Mrpl52, Mrpl53, Mrpl54, Mrpl55, Mrpl57, Mrpl58, Mrpl9, Mrps10, Mrps12, Mrps15, Mrps16, Mrps17, Mrps18a, Mrps18b, Mrps18c, Mrps2, Mrps21, Mrps22, Mrps23, Mrps25, Mrps26, Mrps27, Mrps28, Mrps35, Mrps30, Mrps31, Mrps33, Mrps34, Mrps5, Mrps6, Mrps7, Mrps9, Mrs2, Mrtfa, Mrto4, Ms4a2, Ms4a6d, Ms4a7, Ms4a8a, Msh3, Msh6, Msi2, Msl3l2, Msln, Msn, Msrb2, Msrb3, Mst1, Msto1, Mt1, Mt4, Mta1, Mta2, Mtap, Mtbp, Mtch1, Psap, Mtch2, Mtcp1, Mtdh, Mterf1a, Mterf3, Mterf4, Mtf1, Mtf2, Mtfmt, Mtfr1, Mtg1, Mtg2, Mthfd1, Mthfd2, Mthfs, Mthfsd, Mtmr11, Mtmr12, Mtmr14, Mtmr2, Mtmr3, Mtmr9, Mto1, Mtpap, Mtpn, Mtrex, Mtrf1, Mtrf1l, Mtss1, Mttp, Mtus1, Fam89b, Mtx1, Mtx2, Muc1, Muc5ac, Mucl3, Mus81, Musk, Mvb12a, Mvd, Mvp, Mxd3, Mxd4, Mxi1, Mxra7, Myadm, Myb, Mybbp1a, Mybl2, Mybpc2, Mycbp, Mycbp2, Mycl, Myct1, Myd88, Myef2, Myg1, Myh2, Myh7, Myh9, Myl12b, Myl4, Myl6, Myl6b, Mylk, Mylpf, Mynn, Myo10, Myo15a, Myo18a, Myo1a (PMID 21570461)
- Myo1b, Myo1d, Myo3b, Myo5a, Myo7a, Myo9a, Myo9b, Myom1, Myot, Mypn, Mypop, Myrip, Mysm1, Mzf1, N4bp2, Hemk2, Naa11, Naa15, Naa35, Naa80, Naaladl1, Nab1, Nab2, Nabp1, Nabp2, Naca, Nacc1, Nacc2, Nadk, Nadsyn1, Nae1, Naga, Nagk, Naglu, Nagpa, Naif1, Naip2, Nanos1, Nans, Nap1l1, Nap1l4, Napa, Napepld, Napg, Naprt, Napsa, Nars1, Nars2, Nasp, Nat10, Nat2, NAT5, Nat8f1, Natd1, Nav1, Naxd, Naxe, Nbeal1, Nbr1, Ncald, Ncapd2, Ncapd3, Ncaph, Ncaph2, Ncbp2, Ncdn, Nceh1, Ncf4, Nck1, Nckap1, Nckipsd, Ncln, Ncoa2, Ncoa5, Ncoa6, Ncstn, Ndc80, Nde1, Ndel1, Ndfip1, Ndfip2, Ndn, Ndor1, Ndrg2, Ndrg3, Ndst1, Ndufa1, Ndufa10, Ndufa12, Ndufa13, Ndufa2, Ndufa3, Ndufa5, Ndufa6, Ndufa7, Ndufa8, Ndufa9, Ndufab1, Ndufb10, Ndufb3, Ndufb4, Ndufb6, Ndufb7, Ndufb8, Ndufb9, Ndufc1, Ndufc2, Ndufs2, Ndufs3, Ndufs4, Ndufs6, Ndufs7, Ndufs8, Ndufv1, Ndufv2, Necab1, Necap1, Necap2, Nectin2, Nectin3, Nedd1, Nedd4, Nedd4l, Nedd9, Nefm, Negr1, Neil1, Nek3, Nek6, Nek8, Nek9, Nelfa, Nelfcd, Nelfe, Nemf, Nenf, Neo1, Net1, Neu1, Neu2, Neurl1a, Neurod2, Neurod4, Nexn, Nf1, Nf2, Nfatc1, Nfatc2ip, Nfatc3, Nfatc4 (PMID 21570461)
